gossypin
Mus musculus, Comparative Toxicogenomics Database, MeSH C022944

Interactions in context:
- gossypin inhibits the reaction [EGF protein results in increased phosphorylation of ATF1 protein] (PMID 30536456)
